Lipoprotein biosynthesis (N-acyl transfer) in Rickettsia prowazekii (strain Madrid E)

Class: Protein modification

Member: Apolipoprotein N-acyltransferase, gene lnt (RP366), UniProt Q9ZDG3, EC 2.3.1.269
  N-terminal S-1,2-diacyl-sn-glyceryl-L-cysteinyl-[lipoprotein] + a glycerophospholipid = N-acyl-S-1,2-diacyl-sn-glyceryl-L-cysteinyl-[lipoprotein] + a 2-acyl-sn-glycero-3-phospholipid + H(+) [RHEA:48228]
  Location: Cell inner membrane; Multi-pass membrane protein
  Evidence for the pathway: by sequence model
